# CK1

Organism: Homo sapiens
Source: iPTMnet

Substrates (phosphorylation sites) (19):
- TP53 (tumor protein p53): S20 (UniProt); T18 (UniProt); PMID 10570149, 10606744
- YWHAZ (tyrosine 3-monooxygenase/tryptophan 5-monooxygenase activation protein zeta): T232 (UniProt); PMID 20068231
- HIF1A (hypoxia inducible factor 1 subunit alpha): S247 (UniProt); PMID 20699359
- DCK (deoxycytidine kinase): S11 (UniProt); S15 (UniProt); T72 (UniProt); PMID 20637175
- AXIN1 (axin 1): S217 (UniProt); S469 (UniProt); S75 (UniProt); S77 (UniProt); PMID 17318175
- LRP6 (LDL receptor related protein 6): S1420 (UniProt); S1430 (UniProt); T1493 (UniProt); PMID 16513652, 16341017
- SNCA (synuclein alpha): S129 (UniProt); PMID 10617630
- EIF6 (eukaryotic translation initiation factor 6): S174 (UniProt); S175 (UniProt); PMID 12917340
- YAP1 (Yes1 associated transcriptional regulator): S400 (UniProt); S403 (UniProt); PMID 20048001
- FOXO1 (forkhead box O1): S322 (UniProt); S325 (UniProt); PMID 11980723
- MAPT (microtubule associated protein tau): S519 (UniProt); S713 (UniProt); S721 (UniProt); T522 (UniProt); PMID 14761950
- TOP2A (DNA topoisomerase II alpha): S1106 (UniProt); PMID 17081983
- CTNNA1 (catenin alpha 1): S652 (UniProt); S655 (UniProt); T658 (UniProt); PMID 17487921, 25653389
- SMAD3 (SMAD family member 3): S418 (UniProt); PMID 18794808
- KCNIP3 (potassium voltage-gated channel interacting protein 3): S63 (UniProt); PMID 12837631
- DEPTOR (DEP domain containing MTOR interacting protein): S286 (UniProt); S287 (UniProt); S291 (UniProt); PMID 22017875, 19446321, 22017876
- NCOA3 (nuclear receptor coactivator 3): S601 (UniProt); PMID 19339517
- GJA1 (gap junction protein alpha 1): S325 (UniProt); S328 (UniProt); S330 (UniProt); PMID 12270943
- APP (amyloid beta precursor protein): S206 (UniProt); PMID 8999878
